Carbon fixation in photosynthetic organisms in an unnamed organism
Subsystem of iKS1317 (BioModels BIOMD0000001087), a genome-scale metabolic model of an unnamed organism. It holds 20 reactions and 27 genes.
The model assigns no subsystems; reactions are grouped by the KEGG pathway of their KEGG reaction, so a group may be only a fragment of its pathway.

1. L-alanine transaminase (ALATA_L), EC 2.6.1.2
   2-Oxoglutarate + L-Alanine ⇌ L-Glutamate + Pyruvate  (cytoplasm)
   Genes: 2SCK36.07c [SCO4984] or SC2H4.04c [SCO6222]

2. aspartate transaminase (ASPTA), EC 2.6.1.1
   2-Oxoglutarate + L-Aspartate ⇌ L-Glutamate + Oxaloacetate  (cytoplasm)
   Genes: SCO4645 or SCH10.36 [SCO3658]

3. malate dehydrogenase (MDH), EC 1.1.1.37
   L-Malate + NAD+ ⇌ H+ + NADH + Oxaloacetate  (cytoplasm)
   Genes: SCO4827

4. Phosphoenolpyruvate carboxykinase (ATP) (PPCK), EC 4.1.1.49
   ATP + Oxaloacetate → ADP + CO2 + Phosphoenolpyruvate  (cytoplasm)

5. phosphoenolpyruvate carboxylase (PPC), EC 4.1.1.31
   CO2 + H2O + Phosphoenolpyruvate → H+ + Oxaloacetate + Phosphate  (cytoplasm)
   Genes: SCO3127

6. Pyruvate,phosphate dikinase (PPDK), EC 2.7.9.1
   ATP + Phosphate + Pyruvate → AMP + H+ + Phosphoenolpyruvate + Diphosphate  (cytoplasm)
   Genes: SCJ12.20 [SCO0208] or SC7A8.33c [SCO2494]

7. malic enzyme (NAD) (ME1), EC 1.1.1.39
   L-Malate + NAD+ → CO2 + NADH + Pyruvate  (cytoplasm)
   Genes: SCE59.10c [SCO2951] or 2SC7G11.23 [SCO5261]

8. malic enzyme (NADP) (ME2), EC 1.1.1.40
   L-Malate + NADP+ → CO2 + NADPH + Pyruvate  (cytoplasm)
   Genes: 2SC7G11.23 [SCO5261]

9. fructose-bisphosphate aldolase (FBA), EC 4.1.2.13
   D-Fructose 1,6-bisphosphate ⇌ Dihydroxyacetone phosphate + Glyceraldehyde 3-phosphate  (cytoplasm)
   Genes: SCO3649 or agaY [SCO5852]

10. triose-phosphate isomerase (TPI), EC 5.3.1.1
   Dihydroxyacetone phosphate ⇌ Glyceraldehyde 3-phosphate  (cytoplasm)
   Genes: SCF55.02c [SCO0578] or tpiA [SCO1945]

11. glyceraldehyde-3-phosphate dehydrogenase (GAPD), EC 1.2.1.12
   Glyceraldehyde 3-phosphate + NAD+ + Phosphate ⇌ 3-Phospho-D-glyceroyl phosphate + H+ + NADH  (cytoplasm)
   Genes: SCO1947 or SCO7040 or SCO7511

12. phosphoglycerate kinase (PGK), EC 2.7.2.3
   3-Phospho-D-glycerate + ATP ⇌ 3-Phospho-D-glyceroyl phosphate + ADP  (cytoplasm)
   Genes: pgk [SCO1946]

13. transketolase (TKT1), EC 2.2.1.1
   alpha-D-Ribose 5-phosphate + D-Xylulose 5-phosphate ⇌ Glyceraldehyde 3-phosphate + Sedoheptulose 7-phosphate  (cytoplasm)
   Genes: SCO1935 or tktA2 [SCO6497] or tktB [SCO6663]

14. transketolase (TKT2), EC 2.2.1.1
   D-Erythrose 4-phosphate + D-Xylulose 5-phosphate ⇌ D-Fructose 6-phosphate + Glyceraldehyde 3-phosphate  (cytoplasm)
   Genes: SCO1935 or tktA2 [SCO6497] or tktB [SCO6663]

15. Sedoheptulose 1,7-bisphosphate D-glyceraldehyde-3-phosphate-lyase (FBA3), EC 4.1.2.13
   Sedoheptulose 1,7-bisphosphate ⇌ Dihydroxyacetone phosphate + D-Erythrose 4-phosphate  (cytoplasm)
   Genes: SCO3649 or agaY [SCO5852]

16. fructose-bisphosphatase (FBP), EC 3.1.3.11
   D-Fructose 1,6-bisphosphate + H2O → D-Fructose 6-phosphate + Phosphate  (cytoplasm)
   Genes: glpX [SCO5047]

17. ribose-5-phosphate isomerase (RPI), EC 5.3.1.6
   alpha-D-Ribose 5-phosphate ⇌ D-Ribulose 5-phosphate  (cytoplasm)
   Genes: SCF55.03c [SCO0579] or 2SCG58.24c [SCO1224] or SC8E4.02c [SCO2627]

18. ribulose 5-phosphate 3-epimerase (RPE), EC 5.1.3.1
   D-Ribulose 5-phosphate ⇌ D-Xylulose 5-phosphate  (cytoplasm)
   Genes: SCO1464

19. phosphoketolase (DX5PGLYCPL), EC 4.1.2.9
   Phosphate + D-Xylulose 5-phosphate → Acetyl phosphate + Glyceraldehyde 3-phosphate + H2O  (cytoplasm)
   Genes: SCO0617

20. Phosphoric-monoester hydrolases (SBP_1), EC 3.1.3.11
   H2O + Sedoheptulose 1,7-bisphosphate → Phosphate + Sedoheptulose 7-phosphate  (cytoplasm)
   Genes: glpX [SCO5047]

Genes: 2SCK36.07c, SC2H4.04c, SCO4645, SCH10.36, SCE59.10c, 2SC7G11.23, SCO3127, SCO4827, SCO3649, agaY, glpX, SCO1947, SCO7040, SCO7511, pgk, SCJ12.20, SC7A8.33c, SCF55.02c, tpiA, SCO0617, SCO1464, SCF55.03c, 2SCG58.24c, SC8E4.02c, SCO1935, tktA2, tktB